LRRK2 and autophagy-endolysosomal pathway(s)
The LRRK2–macroautophagy axis and its relevance to Parkinson's disease. Claudia Manzoni. Biochem Soc Trans. 2017 Feb 8;45(1):155-162. PMC5310720, F2

LRRK2 and its possible involvement in autophagy and endolysosomal pathway (red boxes = increase, blue boxes = decrease in, autophagy).

Candidate Homo sapiens genes, from OCR of the figure and alias matching: LRRK2, CAMKK2, BECN1, ATP13A2, BCL2
